RPF2 (ribosome production factor 2 homolog (S. cerevisiae))
Signalling relations curated in SPIKE. Organism: Homo sapiens.

- Interacts with: GSK3B (Y2H) [PMID 17145710, 17353931]